Organism: Homo sapiens
Source: HumanCyc (gene list; steps from MetaCyc)

Steps:
1. a 4a-hydroxytetrahydropteridine => a 6,7-dihydropteridine + H2O (EC 4.2.1.96; spontaneous)
   enzyme: pterin-4-alpha-carbinolamine dehydratase, encoded by PCBD2
   enzyme: pterin-4α-carbinolamine dehydratase, encoded by PCBD1; located in cytoplasm, nucleus
2. 6,7-dihydrobiopterin + NAD(P)H + H+ => 5,6,7,8-tetrahydrobiopterin + NAD(P)+ (EC 1.5.1.34)
   enzyme: 6,7-dihydropteridine reductase, encoded by QDPR

Genes (3): PCBD2, PCBD1, QDPR

This is the pathway tetrahydropteridine recycling

Identifier: PWY-8099
Pathway class: Carrier Biosynthesis
Expected taxonomic range: Fungi; Mammalia; Bacteria
